Candidate Homo sapiens genes, from OCR of the figure and alias matching: ADAM10, BACE1, MTOR, APP

Caption: Hypotheses for the accumulation of amyloid-β42 and tau pathology linked to cognitive impairment and epileptogenesis in TLE. Following seizures, activation of surface receptors, including excitatory neurotransmitter receptors, activates the mTOR pathway leading to an increase in endoplasmic reticulum (ER) stress and oxidative stress. Chronic activation of cell stress pathways leads to neuronal death and subsequent cognitive impairment. ER stress activates PERK, which in turn phosphorylates and activates eIF2α, causing a general inhibition of protein synthesis leading to neuronal death. At the same time, phosphorylated (circled P) eIF2α de-represses the translation of BACE1 mRNA, increasing the amyloidogenic processing of APP, a process further augmented following APP phosphorylation (circled P). The amyloidogenic processing of APP (represented by large scissors) by β-secretase BACE1 results in the release of soluble APPβ (sAPPβ), while the subsequent cleavage of the remaining transmembrane APP portion (represented by small scissors) by γ-secretase generates the amyloid-β42 peptide. In a similar fashion, the non-amyloidogenic processing of APP by α-secretase ADAM10 and γ-secretase results in the release of soluble APPα (sAPPα) and the p3 peptide. While also further inducing mTOR activity, ER stress, and oxidative stress, amyloid-β42 peptides increase the expression of neprilysin (NEP), a major amyloid-β42-degrading enzyme participating in amyloid-β42 clearance. The ribosomal protein kinase p70S6K, a downstream target of activated mTOR, induces the synthesis of tau and BACE1 proteins and directly phosphorylates tau (circled P). Cellular stress also leads to activation of pro-apoptotic JNK, in addition to inhibiting PP2A activity. PP2A is a major tau phosphatase and its activation leads to decreased tau phosphorylation. JNK phosphorylates APP and tau protein (circled P), and induces BACE1 transcription (not shown).
Paper: Alzheimer-like amyloid and tau alterations associated with cognitive deficit in temporal lobe epilepsy. Sarah Gourmaud, et al. Brain. 2020 Jan;143(1):191-209. PMC6935754, Figure 1
Pathway figure: Hypotheses for the accumulation of amyloidB42 and tau pathology linked to cognitive impairment and epileptogenesis in TLE
